EC 4.1.2.34: 4-(2-carboxyphenyl)-2-oxobut-3-enoate aldolase (BRENDA)
Reaction: (3Z)-4-(2-carboxyphenyl)-2-oxobut-3-enoate + H2O = 2-formylbenzoate + pyruvate
Class: Lyases > Carbon-carbon lyases > Aldehyde-lyases
Synonyms: 2'-carboxybenzalpyruvate aldolase, aldolase, 2'-carboxybenzalpyruvate, phdJ, trans-2'-carboxybenzalpyruvate aldolase, trans-2'-carboxybenzalpyruvate hydratase-aldolase
KEGG pathways: Microbial metabolism in diverse environments; Polycyclic aromatic hydrocarbon degradation

Protein:
- gram-negative coccus, strain B156; uncultured bacterium [Barnsley 1983]
- phdJ (Q79EM8); Nocardioides sp., Nocardioides sp. KP7 [Iwabuchi 1997, Iwabuchi 1998]

Natural substrates and products:
- (3E)-4-(2-carboxyphenyl)-2-oxobut-3-enoate + H2O <=> 2-carboxybenzaldehyde + pyruvate (the enzyme is involved in the degradation of phenanthrene; product: i.e.2-carboxybenzaldehyde + pyruvate); Nocardioides sp., Nocardioides sp. KP7 [Iwabuchi 1998]
- (3E)-4-(2-carboxyphenyl)-2-oxobut-3-enoate -> 2-carboxybenzaldehyde + pyruvate (i.e. 2'-carboxybenzalpyruvate); uncultured bacterium [Barnsley 1983]
- (3E)-4-(2-carboxyphenyl)-2-oxobut-3-enoate -> 2-carboxybenzaldehyde + pyruvate (the enzyme is involved in the degradation of phenanthrene); uncultured bacterium [Barnsley 1983]

Substrates and products:
- no activity with trans-2'-hydroxycinnamate, benzalpyruvate, and trans-2'-methoxybenzalpyruvate; Nocardioides sp., Nocardioides sp. KP7 [Iwabuchi 1998]
- (3E)-4-(2-carboxyphenyl)-2-oxobut-3-enoate + H2O <=> 2-carboxybenzaldehyde + pyruvate (i.e. 2'-carboxybenzalpyruvate, equilibrium constant is 298; product: i.e. 2-carboxybenzaldehyde + pyruvate); Nocardioides sp., Nocardioides sp. KP7 [Iwabuchi 1998]
- (3E)-4-(2-carboxyphenyl)-2-oxobut-3-enoate + H2O <=> 2-carboxybenzaldehyde + pyruvate (i.e. 2'-carboxybenzalpyruvate; product: i.e.2-carboxybenzaldehyde + pyruvate); Nocardioides sp., Nocardioides sp. KP7 [Iwabuchi 1997]

KM:
- 0.047 mM for 2'-carboxybenzalpyruvate (pH 7.0, 25°C); uncultured bacterium [Barnsley 1983]
- 0.05 mM for (E)-2'-carboxybenzylidenepyruvate (pH 7.0, 25°C); Nocardioides sp. [Iwabuchi 1998]

kcat:
- 13 s-1 for (E)-2'-carboxybenzylidenepyruvate (pH 7.0, 25°C); Nocardioides sp. [Iwabuchi 1998]

Specific activity:
- 0.001 µmol/min/mg (succinate as carbon source); uncultured bacterium [Barnsley 1983]
- 0.029 µmol/min/mg (protocatechuate or phenanthrene as carbon source); uncultured bacterium [Barnsley 1983]
- 0.12 µmol/min/mg (phthalate as carbon source); uncultured bacterium [Barnsley 1983]
- 11.5 µmol/min/mg; Nocardioides sp. [Iwabuchi 1998]

Source tissue:
- culture condition:phenanthrene-grown cell; Nocardioides sp. [Iwabuchi 1997, Iwabuchi 1998]

Subunits:
- trimer (3 * 35000, calculated from sequence); Nocardioides sp. [Iwabuchi 1998]
- trimer (3 * 38000, SDS-PAGE); Nocardioides sp. [Iwabuchi 1998]

Molecular weight:
- 113000 Da (gel filtration); Nocardioides sp. [Iwabuchi 1998]
- 35000 Da (3 * 35000, calculated from sequence); Nocardioides sp. [Iwabuchi 1998]
- 38000 Da (3 * 38000, SDS-PAGE); Nocardioides sp. [Iwabuchi 1998]
- 71000 Da (gel filtration); uncultured bacterium [Barnsley 1983]

pH optimum:
- 7.3 (assay at); uncultured bacterium [Barnsley 1983]
- 7.5; Nocardioides sp. [Iwabuchi 1998]

Temperature optimum:
- 25 °C (assay at); uncultured bacterium [Barnsley 1983]
- 45 °C; Nocardioides sp. [Iwabuchi 1998]

Cloning:
- expression in Escherichia coli; Nocardioides sp. [Iwabuchi 1998]

Purification:
- partial; uncultured bacterium [Barnsley 1983]

Names used:
- phdJ; Nocardioides sp. [Iwabuchi 1997, Iwabuchi 1998]
- trans-2'-carboxybenzalpyruvate aldolase; Nocardioides sp. [Iwabuchi 1997]

References:
[Iwabuchi 1997] Iwabuchi, T.; Harayama, S. Biochemical and genetic characterization of 2-carboxybenzaldehyde dehydrogenase, an enzyme involved in phenanthrene degradation by Nocardioides sp. strain KP7 (1997), J. Bacteriol., 179, 6488-6494.
[Barnsley 1983] Barnsley, E.A. Phthalate pathway of phenanthrene metabolism: formation of 2-carboxybenzalpyruvate (1983), J. Bacteriol., 154, 113-117.
[Iwabuchi 1998] Iwabuchi, T.; Harayama, S. Biochemical and genetic characterization of trans-2'-carboxybenzalpyruvate hydratase-aldolase from a phenanthrene-degrading Nocardioides strain (1998), J. Bacteriol., 180, 945-949.